# ICMT
Organism: Homo sapiens
Identifier: O60725
Protein name: Protein-S-isoprenylcysteine O-methyltransferase

Regulation collected from pathway and interaction resources:
- ESR2 (Estrogen receptor beta) regulates transcription of ICMT [PAZAR; PMID 21235772]

Intercellular roles and location: intracellular, transmembrane